RPS6KA4 (ribosomal protein S6 kinase, 90kDa, polypeptide 4)
Signalling relations curated in SPIKE. Organism: Homo sapiens.

- Upstream: CK2 activates (+) RPS6KA4 by phosphorylation [Jacks 2010, PMID 19933278]
- Downstream: RPS6KA4 regulates (effect not stated) FOS by phosphorylation [Pierrat 1998, PMID 9792677]
- Downstream: RPS6KA4 activates (+) CREB1 by phosphorylation [Pierrat 1998, PMID 9792677]
- Downstream: RPS6KA4 activates (+) NFkB by phosphorylation, acting on RELA [Jacks 2010, PMID 19933278]
- Downstream: RPS6KA4 activates (+) HMGN1 by phosphorylation [Soloaga 2003, PMID 12773393]
- Downstream: RPS6KA4 activates (+) H3 by phosphorylation, acting on H3C7 [Soloaga 2003, PMID 12773393]
- Interacts with: MAPK14 (Y2H) [PMID 9792677, 17145710]; MAPK3 (Y2H) [PMID 9792677, 17145710]